EP reprograms glycolysis, the pentose phosphate pathway, and glutathione metabolism
Metabolic Reprogramming of Mouse Bone Marrow Derived Macrophages Following Erythrophagocytosis. Alexis Catala, et al. Front Physiol. 2020;11:396. PMC7204509, FIGURE 2

EP reprograms glycolysis, the pentose phosphate pathway, and glutathione metabolism. Metabolites from glycolysis and the pentose phosphate pathway (PPP) (A). As part of heme metabolism, biliverdin (BILV) confirms successful EP of IgG-opsonized RBCs by BMDMs. Entry into glutathione (GSH) metabolism via methionine (MET) and glutamate (GLU) (B). For all plots, the y-axis represents relative intensity (a.u.). *p ≤ 0.05; **p ≤ 0.01; ***p ≤ 0.001 (unpaired t-test, 2-tailed distribution). GLUC, glucose; G6P, glucose 6-phosphate; FBP, fructose bisphosphate; PG, phophoglycerate; PEP, phosphoenolpyruvate; PYR, pyruvate; LAC, lactate; GDL, 6-phosphate gluconolactone; 6PDG, 6-phospho-D-gluconate; SP, sedoheptulose phosphate; RP, ribose phosphate (isomers); GLN, glutamine; CYS, cysteine; CYSS, cystine; SER, serine; GS-CYS, S-gultathionyl-L-cysteine; HIS, histidine; DMGLY, dimethylglygine; SAM/H, S-adenosyl methionine/homocysteine.
